butanoate(out) + 2 Na(+)(out) = butanoate(in) + 2 Na(+)(in)
Rhea reaction RHEA:72951

Left side:
- butanoate [butyrate] (outside): CHEBI:17968; formula C4H7O2, charge -1; SMILES CCCC(=O)[O-]
- 2 x Na(+) [sodium(1+)] (outside): CHEBI:29101; formula Na, charge 1; SMILES [Na+]
Right side:
- butanoate [butyrate] (inside): CHEBI:17968; formula C4H7O2, charge -1; SMILES CCCC(=O)[O-]
- 2 x Na(+) [sodium(1+)] (inside): CHEBI:29101; formula Na, charge 1; SMILES [Na+]
Reaction SMILES (left to right): CCCC(=O)[O-].[Na+].[Na+]>>CCCC(=O)[O-].[Na+].[Na+]
Status: approved, transport across a membrane, chemically balanced.

Enzymes curated in Swiss-Prot (5 proteins, 5 organisms):
- Danio rerio (Zebrafish) (Brachydanio rerio): slc5a8, Sodium-coupled monocarboxylate transporter 1 (Q3ZMH1; experimental; PMID:17255103)
- Homo sapiens (Human): SLC5A8, Sodium-coupled monocarboxylate transporter 1 (Q8N695; experimental; PMID:14966140)
- Mus musculus (Mouse): Slc5a8, Sodium-coupled monocarboxylate transporter 1 (Q8BYF6; experimental; PMID:15322102)
- Xenopus laevis (African clawed frog): slc5a8, Sodium-coupled monocarboxylate transporter 1 (Q7SYH5; by similarity)
- Xenopus tropicalis (Western clawed frog) (Silurana tropicalis): slc5a8, Sodium-coupled monocarboxylate transporter 1 (Q5BL81; by similarity)

Literature: PMID:14966140, PMID:15322102, PMID:17255103
